Smallbone2013 - Yeast metabolic model with modular rate law (BioModels BIOMD0000000472): Histidine metabolism
Organism: Saccharomyces cerevisiae S288C
8 reactions.
The model assigns no subsystems; reactions are grouped by the KEGG pathway of their KEGG reaction, so a group may be only a fragment of its pathway.

1. ATP phosphoribosyltransferase (r_0225)
   ATP + PRPP ⇌ 5-phosphoribosyl-ATP + diphosphate  (cell)

2. phosphoribosyl-ATP pyrophosphatase (r_0910)
   5-phosphoribosyl-ATP ⇌ 1-(5-phosphoribosyl)-5'-AMP + diphosphate  (cell)

3. phosphoribosyl-AMP cyclohydrolase (r_0909)
   1-(5-phosphoribosyl)-5'-AMP ⇌ 1-(5-phospho-D-ribosyl)-5-[(5-phospho-D-ribosylamino)methylideneamino]imidazole-4-carboxamide  (cell)

4. 1-(5-phosphoribosyl)-5-[(5-phosphoribosylamino)methylideneamino)imidazole-4-carboxamide isomerase (r_0007)
   1-(5-phospho-D-ribosyl)-5-[(5-phospho-D-ribosylamino)methylideneamino]imidazole-4-carboxamide ⇌ 5-[(5-phospho-1-deoxy-D-ribulos-1-ylamino)methylideneamino]-1-(5-phospho-D-ribosyl)imidazole-4-carboxamide  (cell)

5. Imidazole-glycerol-3-phosphate synthase (r_0563)
   5-[(5-phospho-1-deoxy-D-ribulos-1-ylamino)methylideneamino]-1-(5-phospho-D-ribosyl)imidazole-4-carboxamide + L-glutamine ⇌ AICAR + D-erythro-1-(imidazol-4-yl)glycerol 3-phosphate + L-glutamate  (cell)

6. imidazoleglycerol-phosphate dehydratase (r_0564)
   D-erythro-1-(imidazol-4-yl)glycerol 3-phosphate ⇌ 3-(imidazol-4-yl)-2-oxopropyl dihydrogen phosphate  (cell)

7. histidinol-phosphate transaminase (r_0538)
   3-(imidazol-4-yl)-2-oxopropyl dihydrogen phosphate + L-glutamate ⇌ 2-oxoglutarate + L-histidinol phosphate  (cell)

8. histidinol-phosphatase (r_0537)
   L-histidinol phosphate ⇌ L-histidinol + phosphate  (cell)